Category: 1q23.3
Organism: Homo sapiens
Source: CancerGeneCensus, chr band

Members (4):
- DDR2, FCGR2B, PBX1, SDHC